Prol1 (MGI:MGI:107496)
Organism: Mus musculus
Type: Gene Ontology causal activity model

Annotated activities:
- Prol1 has protein binding; input Sell [physical interaction: PMID 11389866]
Other statements:
- Prol1 (located in membrane) [direct assay: PMID 11389866]
- Prol1 (located in plasma membrane (part of epithelial cell; part of submandibular gland epithelium)) [direct assay: PMID 9651522]